MNT transport in Acinetobacter baumannii ATCC 19606 = CIP 70.34 = JCM 6841
Subsystem of Curated model of A. baumannii ATCC 19606 (BioModels MODEL2406250008), a genome-scale metabolic model of Acinetobacter baumannii ATCC 19606 = CIP 70.34 = JCM 6841. It holds 1 reaction.

- External Mannitol [extracellular] + ATP [cytoplasm] → Mannitol [cytoplasm] + ADP [cytoplasm] + Orthophosphate [cytoplasm]. D-Mannitol ABC transporter, no gene assigned.